# aristolochene synthase
KEGG ortholog K14180
Symbol: ARI1
EC: 4.2.3.9

Reactions catalysed:
- trans,trans-Farnesyl diphosphate <=> Aristolochene + Diphosphate (R02307)

Pathways:
- Sesquiterpenoid and triterpenoid biosynthesis (map00909)
- Metabolic pathways (map01100)
- Biosynthesis of secondary metabolites (map01110)

Functional classification:
- Enzymes > 4. Lyases > 4.2  Carbon-oxygen lyases > 4.2.3  Acting on phosphates > 4.2.3.9  aristolochene synthase

Cross-references:
- GO: 0045483

References:
- Proctor RH and Hohn TM. Aristolochene synthase. Isolation, characterization, and bacterial expression of a sesquiterpenoid biosynthetic gene (Ari1) from Penicillium roqueforti. J Biol Chem 268:4543-8 (1993) PMID:8440737
